FLRT3: pathway-derived functional interactions
Reactome functional interaction network. Organism: Homo sapiens.

- FLRT3 is acted on by [expression control] CTCF, EP300.
- FLRT3 is functionally linked, without direction, to [same complex, shared input] FGF1, FGF10, FGF17, FGF2, FGF20, FGF22, FGF23, FGF3, FGF4, FGF5, FGF6, FGF8, FGF9, FGFR1, KL, ROBO1, SLIT1.